# (Gal)1 (GlcA)1 (GlcNAc)1 (Ino)1
KEGG glycan G08330

## Properties
* Mass: 541.5 (Ino)
* Composition: (Gal)1 (GlcA)1 (GlcNAc)1 (Ino)1

## Cross-references
* CCSD
* GlyTouCan: G39865CS
* JCGGDB: JCGG-STR027337
